Reaction: reduced [NADPH--hemoprotein reductase] + (6aS,11aS)-4-dimethylallyl-3,6a,9-trihydroxypterocarpan + O2 = oxidized [NADPH--hemoprotein reductase] + glyceollin I + 2 H2O
Not balanced or not checked.
Compounds:
- reduced [NADPH--hemoprotein reductase] (MNXM1090405; rheaG:11964)
- (6aS,11aS)-4-dimethylallyl-3,6a,9-trihydroxypterocarpan (MNXM2162; chebi:50036), C20H20O5, charge 0, SMILES CC(C)=CCC1=C2OC[C@@]3(O)C4=C(C=C(O)C=C4)O[C@H]3C2=CC=C1O
- O2 (MNXM735438; chebi:15379), O2, charge 0, SMILES O=O
- oxidized [NADPH--hemoprotein reductase] (MNXM1090406; rheaG:11965)
- glyceollin I (MNXM734168; chebi:16470), C20H18O5, charge 0, SMILES CC1(C)C=CC2=C(C=CC3=C2OC[C@@]2(O)C4=C(C=C(O)C=C4)O[C@@H]32)O1
- H2O (WATER; mnx:WATER), H2O, charge 0, SMILES [H]O[H]

The same reaction in each source database:
- Rhea: (6aS,11aS)-4-dimethylallyl-3,6a,9-trihydroxypterocarpan + reduced [NADPH--hemoprotein reductase] + O2 = glyceollin I + oxidized [NADPH--hemoprotein reductase] + 2 H2O + H(+)

Names: glyceollin synthase
EC numbers: 1.14.14.135 (glyceollin synthase)
Source identifiers: Rhea 22844
MetaNetX MNXR166240
